MNXR186253: reaction in the MetaNetX namespace

Reaction: Seryl-EntF (MNXM1091457) + diphosphate (MNXM11) + AMP (MNXM728294) = ATP (MNXM3) + L-serine (MNXM737787) + ACP (MNXM740696)
Not balanced or not checked.
Compounds:
- Seryl-EntF (MNXM1091457; seedM:cpd37000), C17H32N4O10PS*2, charge 1, SMILES [*][NH2+][C@@H](COP(=O)([O-])OCC(C)(C)[C@@H](O)C(=O)NCCC(=O)NCCSC(=O)[C@@H]([NH3+])CO)C([*])=O
- diphosphate (MNXM11; chebi:33019), HO7P2, charge -3, SMILES [H]OP(=O)([O-])OP(=O)([O-])[O-]
- AMP (MNXM728294; chebi:456215), C10H12N5O7P, charge -2, SMILES NC1=NC=NC2=C1N=CN2[C@@H]1O[C@H](COP(=O)([O-])[O-])[C@@H](O)[C@H]1O
- ATP (MNXM3; chebi:30616), C10H12N5O13P3, charge -4, SMILES NC1=NC=NC2=C1N=CN2[C@@H]1O[C@H](COP(=O)([O-])OP(=O)([O-])OP(=O)([O-])[O-])[C@@H](O)[C@H]1O
- L-serine (MNXM737787; chebi:33384), C3H7NO3, charge 0, SMILES [NH3+][C@@H](CO)C(=O)[O-]
- ACP (MNXM740696; seedM:cpd11493)
EC numbers: 6.2.1.ae

The same reaction in each source database:
- ModelSEED rxn45355: ATP + L-Serine + ACP = PPi + AMP + Seryl-EntF
